Caption: Non-leukemic truncation mutations in CSF3R constitutively activate both STAT3 and STAT5 in the absence of ligand. In contrast, membrane proximal mutations fail to activate STAT3, but fully activate STAT5, while compound mutations show full activation of both STAT3 and STAT5. Interestingly, both membrane proximal and compound mutations of CSF3R constitutively activate MAPK pathway by inducing the adaptor protein KSR1. In contrast, truncation mutations do not overexpress KSR1, therefore fail to activate MEK and ERK in the absence of ligand. Thus, CSF3R induced leukemia is dependent on enhanced MEK/ERK signaling.
Paper: MEK/ERK addiction in CNL/aCML. Meenu Kesarwani, et al. Oncotarget. 2017 Nov 21;8(59):99215-99216. PMC5725083, Figure 1
Pathway figure: MEK/ERK addiction in CNL/aCML
